# Akt-Arrb2-Ppp2ca-Ppp2r2a complex
Organism: Mus musculus
Source: CORUM 5.0

Subunits:
1. Akt1
2. Arrb2
3. Ppp2ca
4. Ppp2r2a